Fosphenytoin (PW126629)

Organism: Homo sapiens
Category: Drug Action

Proteins
Voltage-dependent P/Q-type calcium channel subunit alpha-1A (CACNA1A, O00555); Voltage-dependent L-type calcium channel subunit beta-1 (CACNB1, Q02641); Voltage-dependent calcium channel subunit alpha-2/delta-2 (CACNA2D2, Q9NY47); Ryanodine receptor 2 (RYR2, Q92736); Tropomyosin alpha-1 chain (TPM1, P09493); Tropomyosin beta chain (TPM2, P07951); Sodium channel protein type 5 subunit alpha (SCN5A, Q14524); Potassium voltage-gated channel subfamily D member 3 (KCND3, Q9UK17); Kv channel-interacting protein 2 (KCNIP2, Q9NS61); Potassium voltage-gated channel subfamily E member 2 (KCNE2, Q9Y6J6); Potassium voltage-gated channel subfamily H member 2 (KCNH2, Q12809); Putative Dol-P-Glc:Glc(2)Man(9)GlcNAc(2)-PP-Dol alpha-1,2-glucosyltransferase (ALG10B, Q5I7T1); Potassium voltage-gated channel subfamily KQT member 1 (KCNQ1, P51787); Potassium voltage-gated channel subfamily E member 1 (KCNE1, P15382); ATP-binding cassette sub-family C member 8 (ABCC8, Q09428); ATP-sensitive inward rectifier potassium channel 8 (KCNJ8, Q15842); ATP-sensitive inward rectifier potassium channel 11 (KCNJ11, Q14654); ATP-binding cassette sub-family C member 9 (ABCC9, O60706); Inward rectifier potassium channel 2 (KCNJ2, P63252); Inward rectifier potassium channel 4 (KCNJ4, P48050); Potassium voltage-gated channel subfamily A member 5 (KCNA5, P22460); Disks large homolog 1 (DLG1, Q12959); G protein-activated inward rectifier potassium channel 1 (KCNJ3, P48549); G protein-activated inward rectifier potassium channel 4 (KCNJ5, P48544); Potassium channel subfamily K member 1 (KCNK1, O00180); Potassium/sodium hyperpolarization-activated cyclic nucleotide-gated channel 4 (HCN4, Q9Y3Q4); Voltage-dependent T-type calcium channel subunit alpha-1H (CACNA1H, O95180); Voltage-dependent T-type calcium channel subunit alpha-1G (CACNA1G, O43497); cAMP-dependent protein kinase catalytic subunit alpha (PRKACA, P17612); cAMP-dependent protein kinase type I-alpha regulatory subunit (PRKAR1A, P10644)

Compounds and other labels in the diagram
Fosphenytoin; Sodium; Troponin

Description
Fosphenytoin is an anticonvulsant used for generalized convulsive status epilepticus to prevent treatment of seizures during surgery. Fosphenytoin is a water soluble phenytoin prodrug, it acts by slowing down impulses in the brain reducing neuronal activity and avoiding a seizure. It blocks neuronal sodium channels to limit repetitive firing of action potentials. Once administered fosphenytoin is acted upon by endogenous phosphatases to be converted into phenytoin that acts to apply the anticonvulsant properties and inhibit channel activity. It inhibits by promoting sodium efflux which stabilizes the channel against hyperexcitability. It is excreted through the urine as 5-phenylhydantoin. Adverse effects that could come from administration is nausea, vomiting, lethargy, tachycardia, bradycardia, cardiovascular complications, metabolic acidosis and in some cases overdosage can result in death.

References
PMID 12489978, PMID 8888074, PMID 9522355